EC 1.1.1.407: D-altritol 5-dehydrogenase (BRENDA)
Reaction: D-altritol + NAD+ = D-tagatose + NADH + H+
Class: Oxidoreductases > Acting on the CH-OH group of donors > With NAD+ or NADP+ as acceptor
Synonyms: Atu3163
MetaCyc pathways: D-altritol and galactitol degradation

Protein:
- Atu3163 (A9CES3); Agrobacterium fabrum, Agrobacterium fabrum C58 [Wichelecki 2015]

Natural substrates and products:
- D-altritol + NAD+ -> D-tagatose + NADH + H+; Agrobacterium fabrum, Agrobacterium fabrum C58 [Wichelecki 2015]

Substrates and products:
- D-altritol is oxidized at a significantly greater rate than D-mannitol and D-arabitol; Agrobacterium fabrum, Agrobacterium fabrum C58 [Wichelecki 2015]
- D-arabitol + NAD+ -> ? + NADH + H+; Agrobacterium fabrum, Agrobacterium fabrum C58 [Wichelecki 2015]
- D-mannitol + NAD+ -> ? + NADH + H+; Agrobacterium fabrum, Agrobacterium fabrum C58 [Wichelecki 2015]

Metals and ions:
- Zn2+ (enzyme is a zinc-binding dehydrogenase, member of Pfam Family PF00107); Agrobacterium fabrum [Wichelecki 2015]

KM:
- 1.4 mM for D-altritol (pH 9.0, 25°C); Agrobacterium fabrum [Wichelecki 2015]

kcat:
- 1.9 s-1 for D-altritol (pH 9.0, 25°C); Agrobacterium fabrum [Wichelecki 2015]

kcat/KM:
- 1.4 mM-1 s-1 for D-altritol (pH 9.0, 25°C); Agrobacterium fabrum [Wichelecki 2015]

Names used:
- Atu3163; Agrobacterium fabrum [Wichelecki 2015]

References:
[Wichelecki 2015] Wichelecki, D.; Vetting, M.; Chou, L.; Al-Obaidi, N.; Bouvier, J.; Almo, S.; Gerlt, J. ATP-binding cassette (ABC) transport system solute-binding protein-guided identification of novel D-altritol and galactitol catabolic pathways in Agrobacterium tumefaciens C58 (2015), J. Biol. Chem., 290, 28963-28976.